Type: chemical
Organism: Homo sapiens

Targets:
- [this chemical] down-regulates the activity of XIAP by chemical inhibition. PMID 28704451

Regulator: embelin
Identifier: CHEBI:4778